Curated chemical-gene interactions, Comparative Toxicogenomics Database
Organism: Mus musculus

The compound results in increased expression of mRNA:
- Azgp1, Cpt1a, Lipe, Pnpla2 (PMID 35565866)
- Adam33, Cdh1 (PMID 34534549)

The compound results in decreased methylation of promoter:
- Adam33, Cdh1 (PMID 34534549)

The compound results in increased expression of protein:
- Adam33, Cdh1 (PMID 34534549)

The compound results in increased activity of protein:
- Glp1r (PMID 39395609)

Interactions in context:
- the compound inhibits the reaction [Dietary Fats results in increased expression of ACACA mRNA] (PMID 35565866)
- the compound inhibits the reaction [IL1B protein results in increased phosphorylation of ACACA protein] (PMID 32898504)
- the compound inhibits the reaction [IL1B protein results in decreased secretion of ADIPOQ protein] (PMID 32898504)
- the compound inhibits the reaction [Dietary Fats results in decreased secretion of AZGP1 protein] (PMID 35565866)
- the compound inhibits the reaction [IL1B protein results in decreased expression of CPT1A protein] (PMID 32898504)
- the compound inhibits the reaction [IL1B protein results in decreased expression of DGAT1 protein] (PMID 32898504)
- the compound inhibits the reaction [Dietary Fats results in increased expression of FASN mRNA] (PMID 35565866)
- the compound inhibits the reaction [Dietary Fats results in decreased secretion of FGF21 protein] (PMID 35565866)
- [the compound results in increased activity of GLP1R protein] which results in increased abundance of Cyclic AMP (PMID 39395609)
- the compound inhibits the reaction [IL1B protein results in decreased expression of PPARGC1A protein] (PMID 32898504)
- the compound inhibits the reaction [IL1B protein results in increased expression of NOX4 mRNA] (PMID 32898504)
- the compound inhibits the reaction [IL1B protein results in increased expression of NOX4 protein] (PMID 32898504)
- the compound inhibits the reaction [Dietary Fats results in increased expression of SREBF1 mRNA] (PMID 35565866)

Effects on cell and tissue processes:
- dorsomorphin inhibits the reaction [the compound inhibits the reaction [[IL1B protein affects ATP metabolic process] which results in decreased abundance of Adenosine Triphosphate]], in Myocytes, Cardiac, Cell Line, Intracellular Space (PMID 32898504)
- the compound inhibits the reaction [[IL1B protein affects ATP metabolic process] which results in decreased abundance of Adenosine Triphosphate], in Myocytes, Cardiac, Cell Line, Intracellular Space (PMID 32898504)
- the compound inhibits the reaction [IL1B protein results in decreased cellular respiration], in Myocytes, Cardiac, Cell Line, Mitochondria (PMID 32898504)
- the compound inhibits the reaction [[Dietary Fats affects glucose homeostasis] which results in increased abundance of Glucose], in Blood (PMID 35565866)
- the compound inhibits the reaction [[IL1B protein affects reactive oxygen species metabolic process] which results in increased abundance of Reactive Oxygen Species], in Myocytes, Cardiac, Cell Line (PMID 32898504)
- dorsomorphin inhibits the reaction [the compound inhibits the reaction [[IL1B protein affects triglyceride metabolic process] which results in increased abundance of Triglycerides]], in Myocytes, Cardiac, Cell Line (PMID 32898504)
- the compound inhibits the reaction [[IL1B protein affects triglyceride metabolic process] which results in increased abundance of Triglycerides], in Myocytes, Cardiac, Cell Line (PMID 32898504)

Compound: Liraglutide (MeSH D000069450)
